Pathway figure: EGFR activation during CRC progression through demethylation and subsequent upregulation of EREG at the adenoma–carcinoma transition
Paper: Integrated genomic analysis of colorectal cancer progression reveals activation of EGFR through demethylation of the EREG promoter. X Qu, et al. Oncogene. 2016 Dec 15;35(50):6403-6415. PMC5161754, Figure 7
Text mining of the figure suggests these Homo sapiens genes: EGFR, APC, KRAS, EREG

Caption: A model for EGFR activation during CRC progression through demethylation and subsequent upregulation of EREG at the adenoma–carcinoma transition. Colonic crypt and surface epithelial cells exhibit intermediate levels of methylation and low levels of EREG expression. The EREG promoter is heavily methylated in adenomas. This results in downregulation of EGFR and low levels of EGFR pathway activation. The EGFR pathway can be activated at the adenoma–carcinoma transition through demethylation of the EREG promoter and subsequent upregulation of EREG in a subset of CRCs. Black dots within cells represent an EREG transcript.
